EC 3.2.1.14: chitinase (BRENDA) (part 17 of 18)
Reaction: Random hydrolysis of N-acetyl-beta-D-glucosaminide (1->4)-beta-linkages in chitin and chitodextrins

Yang, S.; Fu, X.; Yan, Q.; Guo, Y.; Liu, Z.; Jiang, Z. Cloning, expression, purification and application of a novel chitinase from a thermophilic marine bacterium Paenibacillus barengoltzii (2016), Food Chem., 192, 1041-1048 .
Organisms: Paenibacillus barengoltzii, Paenibacillus barengoltzii CAU904
Protein: A0A0F6NWE3 [Paenibacillus barengoltzii, Paenibacillus barengoltzii CAU904]
Substrates and products: beta-D-N,N',N'',N''',N''''-pentaacetylchitopentaose + H2O -> beta-D-N,N',N''-triacetylchitotriose + beta-D-N,N'-diacetylchitobiose (best substrate) [Paenibacillus barengoltzii, Paenibacillus barengoltzii CAU904]; beta-D-N,N',N'',N'''-tetraacetylchitotetraose + H2O -> 2 beta-D-N,N'-diacetylchitobiose [Paenibacillus barengoltzii, Paenibacillus barengoltzii CAU904]; beta-D-N,N',N''-triacetylchitotriose + H2O -> beta-D-N,N'-diacetylchitobiose + N-acetyl-beta-D-glucosamine [Paenibacillus barengoltzii]; colloidal chitin + H2O -> beta-D-N,N'-diacetylchitobiose + beta-D-N,N',N''-triacetylchitotriose + beta-D-N,N',N'',N'''-tetraacetylchitotetraose (high activity) [Paenibacillus barengoltzii]; glycol chitin + H2O -> ? [Paenibacillus barengoltzii, Paenibacillus barengoltzii CAU904]; no activity towards beta-D-N,N'-diacetylchitobiose, 4-nitrophenyl N-acetylglucosamine, carboxmethyl cellulose and chitosan [Paenibacillus barengoltzii, Paenibacillus barengoltzii CAU904]; powdery chitin + H2O -> ? [Paenibacillus barengoltzii, Paenibacillus barengoltzii CAU904]
Subunits: monomer (1 * 70000, SDS-PAGE) [Paenibacillus barengoltzii]; monomer (1 * 70100, calculated from amino acid sequence) [Paenibacillus barengoltzii]
Molecular weight: 72300 Da (gel filtration) [Paenibacillus barengoltzii]
pH optimum: 5.5 [Paenibacillus barengoltzii]
Temperature optimum: 55 °C [Paenibacillus barengoltzii]
pI: 5.7 (calculated from amino acid sequence) [Paenibacillus barengoltzii]
pH stability: 4-9.5 (the enzyme retains more than 80% of its maximal activity after 30 min at pH 4.0-9.5) [Paenibacillus barengoltzii]
Thermal stability: 55-65 °C (the half-lives of the enzyme at 55, 60, and 65°C are 323, 97, and 29 min, respectively) [Paenibacillus barengoltzii]
Cloning: expressed in Escherichia coli BL21(DE3) cells [Paenibacillus barengoltzii]
Purification: Ni-IDA column chromatography [Paenibacillus barengoltzii]
Names used: Chi70 [Paenibacillus barengoltzii]

Juarez-Hernandez, E.O.; Casados-Vazquez, L.E.; Bideshi, D.K.; Salcedo-Hernandez, R.; Barboza-Corona, J.E. Role of the C-terminal and chitin insertion domains on enzymatic activity of endochitinase ChiA74 of Bacillus thuringiensis (2017), Int. J. Biol. Macromol., 102, 52-59 .
Organisms: Bacillus thuringiensis
Protein: chi (Q93AD3)
Natural substrates and products: colloidal chitin + H2O -> ?
Substrates and products: 4-methylumbelliferyl beta-D-N,N',N''-triacetylchitotrioside + H2O -> ?
Inhibitors (-): Ca2+ (about 30% residual activity at 1 mM); Mg2+ (about 30% residual activity at 1 mM); Mn2+ (about 30% residual activity at 1 mM); Zn2+ (about 30% residual activity at 1 mM)
KM: 2.99 mM for 4-methylumbelliferyl beta-D-N,N',N''-triacetylchitotrioside (mature enzyme lacking its signal peptide sequence, at pH 7.0 and 40°C); 9.66 mM for colloidal chitin (mature enzyme lacking its signal peptide sequence, at pH 7.0 and 40°C)
kcat: 4.24 s-1 for colloidal chitin (mature enzyme lacking its signal peptide sequence, at pH 7.0 and 40°C); 4.98 s-1 for 4-methylumbelliferyl beta-D-N,N',N''-triacetylchitotrioside (mature enzyme lacking its signal peptide sequence, at pH 7.0 and 40°C)
kcat/KM: 0.43 mM-1 s-1 for colloidal chitin (mature enzyme lacking its signal peptide sequence, at pH 7.0 and 40°C); 1.66 mM-1 s-1 for 4-methylumbelliferyl beta-D-N,N',N''-triacetylchitotrioside (mature enzyme lacking its signal peptide sequence, at pH 7.0 and 40°C)
Subunits: x * 70000, mature enzyme lacking its signal peptide sequence, SDS-PAGE
pH optimum: 7
Temperature optimum: 40 °C
Cloning: expressed in Escherichia coli Rosetta 2 cells
Purification: HiTrap Ni affinity column chromatography
Names used: ChiA74; endochitinase

Bouacem, K.; Laribi-Habchi, H.; Mechri, S.; Hacene, H.; Jaouadi, B.; Bouanane-Darenfed, A. Biochemical characterization of a novel thermostable chitinase from Hydrogenophilus hirschii strain KB-DZ44 (2018), Int. J. Biol. Macromol., 106, 338-350 .
Organisms: Hydrogenophilus hirschii, Hydrogenophilus hirschii KB-DZ44
Substrates and products: 4-nitrophenyl beta-D-N,N',N'',N''',N''''-pentaacetylchitopentaoside + H2O -> 4-nitrophenyl beta-D-N,N',N'',N'''-tetraacetylchitotetraoside + 4-nitrophenyl beta-D-N,N',N''-triacetylchitotrioside + 4-nitrophenyl beta-D-N,N'-diacetylchitobioside + 4-nitrophenyl N-acetyl-beta-D-glucosamine (700% activity compared to colloidal chitin) [Hydrogenophilus hirschii]; 4-nitrophenyl beta-D-N,N',N'',N'''-tetraacetylchitotetraoside + H2O -> 4-nitrophenyl beta-D-N,N'-diacetylchitobioside (250% activity compared to colloidal chitin) [Hydrogenophilus hirschii]; 4-nitrophenyl beta-D-N,N',N''-triacetylchitotrioside + H2O -> ? (185% activity compared to colloidal chitin) [Hydrogenophilus hirschii]; chitin azure + H2O -> ? (98% activity compared to colloidal chitin) [Hydrogenophilus hirschii, Hydrogenophilus hirschii KB-DZ44]; chitooligosaccharide + H2O -> ? (76% activity compared to colloidal chitin) [Hydrogenophilus hirschii]; chitotriose + H2O -> ? (85% activity compared to colloidal chitin) [Hydrogenophilus hirschii]; colloidal chitin + H2O -> ? (100% activity) [Hydrogenophilus hirschii]; glycol chitin + H2O -> ? (95% activity compared to colloidal chitin) [Hydrogenophilus hirschii, Hydrogenophilus hirschii KB-DZ44]; glycol chitosan + H2O -> ? (90% activity compared to colloidal chitin) [Hydrogenophilus hirschii, Hydrogenophilus hirschii KB-DZ44]; the enzyme does not hydrolyze beta-D-N,N'-diacetylchitobioside, carboxymethyl cellulose, chitobiose, laminarin, and amylose [Hydrogenophilus hirschii, Hydrogenophilus hirschii KB-DZ44]; xylan + H2O -> ? (46% activity compared to colloidal chitin) [Hydrogenophilus hirschii, Hydrogenophilus hirschii KB-DZ44]
Metals and ions: Ca2+ (130% activity at 2 mM) [Hydrogenophilus hirschii]; Co2+ (105% activity at 2 mM) [Hydrogenophilus hirschii]; Cu2+ (111% activity at 2 mM) [Hydrogenophilus hirschii]; Mg2+ (305% activity at 2 mM) [Hydrogenophilus hirschii]; Mn2+ (197% activity at 2 mM) [Hydrogenophilus hirschii]; K+ and Li+ do not show significant inhibition or activation effects [Hydrogenophilus hirschii]
Activators (+): 1-ethyl-3-(3-dimethylaminopropyl) carbodiimide (118% activity at 2 mM) [Hydrogenophilus hirschii]; 1-Hexanol (about 140% activity at 25% (v/v)) [Hydrogenophilus hirschii]; ethanol (about 127% activity at 25% (v/v)) [Hydrogenophilus hirschii]; methanol (about 125% activity at 25% (v/v)) [Hydrogenophilus hirschii]; n-heptane (about 120% activity at 25% (v/v)) [Hydrogenophilus hirschii]; n-hexane (about 130% activity at 25% (v/v)) [Hydrogenophilus hirschii]
Inhibitors (-): 1-butanol (about 80% residual activity at 25% (v/v)) [Hydrogenophilus hirschii]; 2-mercaptoethanol (about 10% residual activity at 5 mM) [Hydrogenophilus hirschii]; 4-chloromercuribenzoic acid (complete inhibition at 2 mM) [Hydrogenophilus hirschii]; 5,5'-dithiobis-(2-nitrobenzoic acid) (about 8% residual activity at 2 mM) [Hydrogenophilus hirschii]; acetonitrile (complete inhibition at 25% (v/v)) [Hydrogenophilus hirschii]; Ag+ (88% inhibition at 2 mM) [Hydrogenophilus hirschii]; Al3+ (39% inhibition at 2 mM) [Hydrogenophilus hirschii]; Ba2+ (24% inhibition at 2 mM) [Hydrogenophilus hirschii]; Cd2+ (complete inhibition at 2 mM) [Hydrogenophilus hirschii]; dithiothreitol (about 5% residual activity at 1 mM) [Hydrogenophilus hirschii]; ethyl acetate (complete inhibition at 25% (v/v)) [Hydrogenophilus hirschii]; Fe2+ (55% inhibition at 2 mM) [Hydrogenophilus hirschii]; Hg2+ (complete inhibition at 2 mM) [Hydrogenophilus hirschii]; isooctane (about 80% residual activity at 25% (v/v)) [Hydrogenophilus hirschii]; not significantly inhibited by 2,4,6-trinitrobenzenesulfonic acid, phenylmethylsulfonyl fluoride, diethyldicarbonate, N-bromosuccinimide, and N-acetylimidazole [Hydrogenophilus hirschii]; N-ethylmaleimide (complete inhibition at 2 mM) [Hydrogenophilus hirschii]; Ni2+ (complete inhibition at 2 mM) [Hydrogenophilus hirschii]; Zn2+ (10% inhibition at 2 mM) [Hydrogenophilus hirschii]
kcat: 14400 s-1 for colloidal chitin (at pH 5.0 and 70°C) [Hydrogenophilus hirschii]
Subunits: monomer (1 * 59000, SDS-PAGE) [Hydrogenophilus hirschii]; monomer (1 * 59103, MALDI-TOF mass spectrometry) [Hydrogenophilus hirschii]
pH optimum: 5 [Hydrogenophilus hirschii]
pH range: 3-9 (the relative activities at pH 3.0 and 9.0 are 80 and 45%, respectively) [Hydrogenophilus hirschii]
Temperature optimum: 85 °C [Hydrogenophilus hirschii]
pH stability: 3-5 (the half-life times of the enzyme at pH 3.0, 4.0, and 5.0 are 10, 8, and 6 h, respectively) [Hydrogenophilus hirschii]
Thermal stability: 70-100 °C (the half-life times at 70, 80, 90, and 100°C in the absence of Mg2+ are 8, 5, 3, and 1 h, respectively. In the presence of 2 mM Mg2+, the half-life times of the enzyme increase to 10, 7, 4, and 2 h, respectively) [Hydrogenophilus hirschii]
Purification: ammonium sulfate precipitation, acetone precipitation, Sephacryl S-200 gel filtration and Mono Q Sepharose column chromatography [Hydrogenophilus hirschii]
Names used: ChiA-Hh59 [Hydrogenophilus hirschii]; endo-chitinase [Hydrogenophilus hirschii]

Busswinkel, F.; Goni, O.; Cord-Landwehr, S.; OConnell, S.; Moerschbacher, B.M. Endochitinase 1 (Tv-ECH1) from Trichoderma virens has high subsite specificities for acetylated units when acting on chitosans (2018), Int. J. Biol. Macromol., 114, 453-461 .
Organisms: Trichoderma virens
Protein: ech1 (Q8TGW8)
Substrates and products: 4-methylumbelliferyl chitotrioside + H2O -> ?; beta-D-N,N',N'',N''',N'''',N'''''-hexaacetylchitohexaose + H2O -> beta-D-N,N'-diacetylchitobiose + beta-D-N,N',N''-triacetylchitotriose; beta-D-N,N',N'',N''',N''''-pentaacetylchitopentaose + H2O -> beta-D-N,N'-diacetylchitobiose + beta-D-N,N',N''-triacetylchitotriose; beta-D-N,N',N'',N'''-tetraacetylchitotetraose + H2O -> 2 beta-D-N,N'-diacetylchitobiose; colloidal chitin + H2O -> ?; the enzyme shows almost no activity on beta-D-N,N'-diacetylchitobiose, beta-D-N,N',N''-triacetylchitotriose, alpha-chitin and beta-chitin
kcat: 8.08 s-1 for colloidal chitin (at pH 4.5 and 37°C)
Subunits: x * 45000, SDS-PAGE; x * 45300, calculated from amino acid sequence
pH optimum: 4.5
pH range: 4.5-6 (more than 90% activity between pH 4.5 and 6.0)
Temperature optimum: 37 °C
Temperature range: 20-50 °C (more than 50% activity between 20 and 50°C)
Thermal stability: 37 °C (the enzyme remains stable for at least 50 h at pH 4.5 and 37°C)
Cloning: expressed in Pichia pastoris PichiaPink Strain 1
Purification: Ni-NTA column chromatography
Application: biotechnology (the enzyme is used for the biotechnological production of specific chitosan oligomers and for the characterization of chitosan polymers via enzymatic fingerprinting)
Names used: ECH1; endochitinase 1

Fu, X.; Yan, Q.; Wang, J.; Yang, S.; Jiang, Z. Purification and biochemical characterization of novel acidic chitinase from Paenicibacillus barengoltzii (2016), Int. J. Biol. Macromol., 91, 973-979 .
Organisms: Paenibacillus barengoltzii, Paenibacillus barengoltzii CAU904
Protein: A0A0F6NWE3 [Paenibacillus barengoltzii, Paenibacillus barengoltzii CAU904]
Substrates and products: alpha-chitin + H2O -> ? (2.1% activity compared to colloidal chitin) [Paenibacillus barengoltzii]; beta-chitin + H2O -> ? (4.3% activity compared to colloidal chitin) [Paenibacillus barengoltzii]; beta-D-N,N',N'',N''',N''''-pentaacetylchitopentaose + 2 H2O -> 2 beta-D-N,N'-diacetylchitobiose + N-acetyl-beta-D-glucosamine [Paenibacillus barengoltzii]; beta-D-N,N',N'',N'''-tetraacetylchitotetraose + H2O -> beta-D-N,N'-diacetylchitobiose + N-acetyl-beta-D-glucosamine [Paenibacillus barengoltzii]; beta-D-N,N',N''-triacetylchitotriose + H2O -> beta-D-N,N'-diacetylchitobiose + N-acetyl-beta-D-glucosamine [Paenibacillus barengoltzii]; carboxymethyl cellulose + H2O -> ? (3.5% activity compared to colloidal chitin) [Paenibacillus barengoltzii, Paenibacillus barengoltzii CAU904]; colloidal chitin + H2O -> beta-D-N,N'-diacetylchitobiose + beta-D-N,N',N''-triacetylchitotriose + beta-D-N,N',N'',N'''-tetraacetylchitotetraose (100% activity) [Paenibacillus barengoltzii]; colloidal chitin + H2O -> N-acetyl-beta-D-glucosamine + N,N'-diacetyl-beta-D-chitobiose + N,N',N''-triacetyl-beta-D-chitotriose + tetra-N-acetyl-beta-D-glucosamine (100% activity) [Paenibacillus barengoltzii]; glycol chitin + H2O -> ? (89.4% activity compared to colloidal chitin) [Paenibacillus barengoltzii, Paenibacillus barengoltzii CAU904]; glycol chitin + H2O -> N-acetyl-beta-D-glucosamine + ? (89.4% activity compared to colloidal chitin) [Paenibacillus barengoltzii]; no or trace activity with N,N'-diacetyl-beta-D-chitobiose, powdery chitin, soluble starch, and 4-nitrophenyl 2-acetamido-2-deoxy-beta-glucopyranoside [Paenibacillus barengoltzii, Paenibacillus barengoltzii CAU904]; the enzyme shows almost no activity on beta-D-N,N'-diacetylchitobiose [Paenibacillus barengoltzii, Paenibacillus barengoltzii CAU904]; the enzyme shows no activity with chitosan, soluble starch and 4-nitrophenyl-2-acetamido-2-deoxy-beta-glucopyranoside [Paenibacillus barengoltzii, Paenibacillus barengoltzii CAU904]; N,N',N'',N''',N''''-pentaacetyl-beta-D-chitopentaose + H2O -> N,N',N''-triacetyl-beta-D-chitotriose + N,N'-diacetyl-beta-D-chitobiose + N-acetyl-beta-D-glucosamine [Paenibacillus barengoltzii]; N,N',N'',N'''-tetraacetyl-beta-D-chitotetraose + H2O -> N,N'-diacetyl-beta-D-chitobiose + N-acetyl-beta-D-glucosamine [Paenibacillus barengoltzii]; N,N',N''-triacetyl-beta-D-chitotriose + H2O -> N,N'-diacetyl-beta-D-chitobiose + N-acetyl-beta-D-glucosamine [Paenibacillus barengoltzii]
Metals and ions: Ca2+ (116% activity at 1 mM) [Paenibacillus barengoltzii]; Mg2+ (124% activity at 1 mM) [Paenibacillus barengoltzii]; Cu2+, Zn2+ and K+ show no significant effects on chitinase activity [Paenibacillus barengoltzii]; Cu2+, Zn2+ and K+ show no significant effects on enzyme activity [Paenibacillus barengoltzii]; Na+ (115% activity at 1 mM) [Paenibacillus barengoltzii]
Inhibitors (-): Ag+ (37% residual activity at 1 mM) [Paenibacillus barengoltzii]; Ba2+ (84% residual activity at 1 mM) [Paenibacillus barengoltzii]; Co2+ (78% residual activity at 1 mM) [Paenibacillus barengoltzii]; Cr2+ (56% residual activity at 1 mM) [Paenibacillus barengoltzii]; Fe3+ (83% residual activity at 1 mM) [Paenibacillus barengoltzii]; Hg2+ (35% residual activity at 1 mM) [Paenibacillus barengoltzii]; Mn2+ (80% residual activity at 1 mM) [Paenibacillus barengoltzii]; EDTA and SDS show no significant effects on chitinase activity; EDTA and SDS show no significant effects on enzyme activity [Paenibacillus barengoltzii]; Ni2+ (52% residual activity at 1 mM) [Paenibacillus barengoltzii]; Sn2+ (80% residual activity at 1 mM) [Paenibacillus barengoltzii]
kcat: 0.016 s-1 for glycol chitin (at pH 3.5 and 60°C) [Paenibacillus barengoltzii]; 0.019 s-1 for colloidal chitin (at pH 3.5 and 60°C) [Paenibacillus barengoltzii]
Subunits: monomer (1 * 67000, SDS-PAGE) [Paenibacillus barengoltzii]
Molecular weight: 67900 Da (gel filtration) [Paenibacillus barengoltzii]
pH optimum: 3.5 [Paenibacillus barengoltzii]; 3.5 (in 50 mM phosphate-citrate buffer) [Paenibacillus barengoltzii]
pH range: 3-9 (more than 80% activity between pH 3.0 and 9.0) [Paenibacillus barengoltzii]
Temperature optimum: 60 °C [Paenibacillus barengoltzii]
pH stability: 3-9 (the enzyme displays broad pH stability range in pH 3.0-9.0 as more than 80% of its activities are maintained after 30 min incubation) [Paenibacillus barengoltzii]
Thermal stability: 55-65 °C (the enzyme is stable up to 55°C with a thermal denaturing half-life of 43, 102 and 658 min at 65°C, 60°C, and 55°C, respectively) [Paenibacillus barengoltzii]; 55-65 °C (the enzyme os stable at temperatures below 55°C, since more than 85% of its original activities are retained after incubation at different temperatures for 30 min. The thermal denaturation half-lives of the enzyme at 55, 60 and 65°C are 658, 102 and 43 min, respectively) [Paenibacillus barengoltzii]
Purification: Q sepharose column chromatography [Paenibacillus barengoltzii]; Q Sepharose column chromatography, and Superdex 200 gel filtration [Paenibacillus barengoltzii]
Names used: acidic chitinase [Paenibacillus barengoltzii]; Chi67 [Paenibacillus barengoltzii]

Sharma, V.; Salwan, R.; Sharma, P.N.; Kanwar, S.S. Molecular cloning and characterization of ech46 endochitinase from Trichoderma harzianum (2016), Int. J. Biol. Macromol., 92, 615-624 .
Organisms: Trichoderma harzianum
Protein: A0A172Q4D8 (isolate-HP3)
Natural substrates and products: chitin + H2O -> ?
Substrates and products: 4-nitrophenyl beta-D-N,N',N''-triacetylchitotrioside + H2O -> 4-nitrophenyl beta-D-N,N'-diacetylchitobioside + 4-nitrophenyl N-acetylglucosaminide + beta-D-N,N'-diacetylchitobioside + N-acetylglucosamine
KM: 0.3152 mM for 4-nitrophenyl beta-D-N,N',N''-triacetylchitotrioside (at pH 4.0 and 50°C)
kcat: 0.107 s-1 for 4-nitrophenyl beta-D-N,N',N''-triacetylchitotrioside (at pH 4.0 and 50°C)
Source tissue: mycelium
Subunits: x * 46370, calculated from amino acid sequence; x * 49400, recombinant His6-tagged enzyme, SDS-PAGE
pH optimum: 4
Temperature optimum: 50 °C
pI: 5.6 (calculated from amino acid sequence); 6.7 (recombinant His6-tagged enzyme, isoelectric focusing)
Cloning: expressed in Escherichia coli BL21 cells
Purification: Ni-NTA column chromatography
Names used: ech46; endochitinase

Zheng, Y.; Wang, X.; Liu, S.; Zhang, K.; Cai, Z.; Chen, X.; Zhang, Y.; Liu, J.; Wang, A. The endochitinase of Clonostachys rosea expression in Bacillus amyloliquefaciens enhances the Botrytis cinerea resistance of tomato (2018), Int. J. Mol. Sci., 19, E2221 .
Organisms: Clonostachys rosea
Substrates and products: colloidal chitin + H2O -> ?
Function: physiological function (the endochitinase of Clonostachys rosea expression in Bacillus amyloliquefaciens enhances the Botrytis cinerea resistance of tomato)
Subunits: x * 42000, SDS-PAGE
Cloning: expressed in Bacillus amyloliquefaciens
Names used: Ech42; endochitinase

Niu, X.; Zhou, J.S.; Wang, Y.X.; Liu, C.C.; Liu, Z.H.; Yuan, S. Heterologous expression and characterization of a novel chitinase (ChiEn1) from Coprinopsis cinerea and its synergism in the degradation of chitin (2017), J. Agric. Food Chem., 65, 6943-6956 .
Organisms: Coprinopsis cinerea, Coprinopsis cinerea ATCC 56838
Substrates and products: 4-nitrophenyl N,N',N''-beta-D-triacetylchitotrioside + H2O -> 4-nitrophenol + N,N',N''-beta-D-triacetylchitotriose + N,N'-diacetyl-beta-D-chitobiose + 4-nitrophenyl N-acetyl-beta-D-glucosaminide [Coprinopsis cinerea]; 4-nitrophenyl N,N'-diacetyl-beta-D-chitobioside + H2O -> 4-nitrophenol + N,N'-diacetyl-beta-D-chitobiose [Coprinopsis cinerea]; chitohexaose + H2O -> ? [Coprinopsis cinerea, Coprinopsis cinerea ATCC 56838]; chitopentaose + H2O -> ? [Coprinopsis cinerea, Coprinopsis cinerea ATCC 56838]; chitosan + H2O -> ? (85% deacetylated chitosan) [Coprinopsis cinerea, Coprinopsis cinerea ATCC 56838]; chitotetraose + H2O -> ? [Coprinopsis cinerea, Coprinopsis cinerea ATCC 56838]; chitotriose + H2O -> ? [Coprinopsis cinerea]; the enzyme ChiEn1 does not hydrolyze 4-nitrophenyl N-acetyl-beta-D-glucosaminide, carboxymethyl cellulose, laminarin, chitobiose, chitohexaose, insoluble chitin powder, colloidal chitin, and soluble glycol chitosan [Coprinopsis cinerea, Coprinopsis cinerea ATCC 56838]; soluble glycol chitin + H2O -> ? [Coprinopsis cinerea]
Metals and ions: Ba2+ (106% activity at 1 mM) [Coprinopsis cinerea]; Ca2+ (123% activity at 1 mM) [Coprinopsis cinerea]; Co2+ (170% activity at 1 mM) [Coprinopsis cinerea]; Mg2+ (106% activity at 1 mM) [Coprinopsis cinerea]; Mn2+ (295% activity at 1 mM) [Coprinopsis cinerea]; Mo6+ (117% activity at 1 mM) [Coprinopsis cinerea]; Ni2+ (126% activity at 1 mM) [Coprinopsis cinerea]
Inhibitors (-): Al3+ (9.6% residual activity at 1 mM) [Coprinopsis cinerea]; Cr6+ (80.9% residual activity at 1 mM) [Coprinopsis cinerea]; Cu2+ (28.5% residual activity at 1 mM) [Coprinopsis cinerea]; EDTA (79.7% residual activity at 1 mM, complete inhibition at 2 mM) [Coprinopsis cinerea]; Fe3+ (27.3% residual activity at 1 mM) [Coprinopsis cinerea]
KM: 1.254 mM for 4-nitrophenyl N,N'-diacetyl-beta-D-chitobioside (at pH 5.0 and 37°C) [Coprinopsis cinerea]; 2.342 mM for 4-nitrophenyl N,N',N''-beta-D-triacetylchitotrioside (at pH 5.0 and 37°C) [Coprinopsis cinerea]
kcat: 1.13 s-1 for 4-nitrophenyl N,N',N''-beta-D-triacetylchitotrioside (at pH 5.0 and 37°C) [Coprinopsis cinerea]; 2.28 s-1 for 4-nitrophenyl N,N'-diacetyl-beta-D-chitobioside (at pH 5.0 and 37°C) [Coprinopsis cinerea]
Function: metabolism (the enzyme ChiEn1 acts synergistically with the endochitinase ChiIII to efficiently hydrolyze insoluble chitin polymers) [Coprinopsis cinerea]
Expression: up-regulated (the enzyme gene expression increases with the maturation of fruiting bodies) [Coprinopsis cinerea]
Source tissue: fruit body [Coprinopsis cinerea]
pH optimum: 5 (at 37°C) [Coprinopsis cinerea]
Temperature optimum: 40 °C (at pH 5.0) [Coprinopsis cinerea]
pH stability: 4-9 (after incubation of the enzyme over a broad range of pH (4.0-9.0) for 30 min, its hydrolytic activity does not significantly change) [Coprinopsis cinerea]
Thermal stability: 20-70 °C (enzyme activity decreases with increasing incubation temperature after being incubated for 30 min at 20-70°C) [Coprinopsis cinerea]
Cloning: expressed in Pichia pastoris GS115 cells [Coprinopsis cinerea]
Names used: ChiEN1 [Coprinopsis cinerea]

Jankiewicz, U.; Brzezinska, M.S. Purification, characterization, and gene cloning of a chitinase from Stenotrophomonas maltophilia N4 (2015), J. Basic Microbiol., 55, 709-717 .
Organisms: Stenotrophomonas maltophilia, Stenotrophomonas maltophilia N4
Natural substrates and products: 4-nitrophenyl beta-D-N,N',N''-triacetylchitotrioside + H2O -> 4-nitrophenol + beta-D-N,N',N''-triacetylchitotriose (highest activity) [Stenotrophomonas maltophilia, Stenotrophomonas maltophilia N4]; 4-nitrophenyl N,N'-diacetyl-beta-D-chitobioside + H2O -> 4-nitrophenol + beta-D-N,N'-diacetylchitobiose [Stenotrophomonas maltophilia]; chitin flakes + H2O -> N-acetyl-beta-D-glucosamine + ? (10.8% activity compared to colloidal chitin) [Stenotrophomonas maltophilia]; chitin powder + H2O -> N-acetyl-beta-D-glucosamine + ? (32.5% activity compared to colloidal chitin) [Stenotrophomonas maltophilia]; chitosan + H2O -> ? (75% deacetylated chitosan, 83.8% activity compared to colloidal chitin) [Stenotrophomonas maltophilia, Stenotrophomonas maltophilia N4]; colloidal chitin + H2O -> N-acetyl-beta-D-glucosamine + ? (100% activity) [Stenotrophomonas maltophilia, Stenotrophomonas maltophilia N4]; glycol chitin + H2O -> N-acetyl-beta-D-glucosamine + ? (29.8% activity compared to colloidal chitin) [Stenotrophomonas maltophilia]; laminarin + H2O -> ? (the enzyme demonstrates a very limited capability to hydrolyze beta(1->3) and beta(1->6) glycoside bonds in laminarin. 8% activity compared to colloidal chitin) [Stenotrophomonas maltophilia, Stenotrophomonas maltophilia N4]; the enzyme does not hydrolyze glycol chitosan, carboxymethyl cellulose and 4-nitrophenyl N-acetyl-beta-D-glucosaminide [Stenotrophomonas maltophilia, Stenotrophomonas maltophilia N4]
Metals and ions: Mg2+ and Ca2+ do not affect the activity of the enzyme [Stenotrophomonas maltophilia]
Activators (+): 2-mercaptoethanol (110% activity at 5 mM) [Stenotrophomonas maltophilia]; EDTA (110% activity at 5 mM) [Stenotrophomonas maltophilia]; L-cysteine (105% activity at 1 mM) [Stenotrophomonas maltophilia]; Triton X-100 (104% activity at 1 mM) [Stenotrophomonas maltophilia]; Tween 20 (105% activity at 5 mM) [Stenotrophomonas maltophilia]; Tween 80 (110% activity at 5 mM) [Stenotrophomonas maltophilia]
Inhibitors (-): Cu2+ (80% residual activity at 5 mM) [Stenotrophomonas maltophilia]; Hg2+ (10% residual activity at 5 mM) [Stenotrophomonas maltophilia]; NH4+ (30% residual activity at 5 mM) [Stenotrophomonas maltophilia]; phenylmethylsulfonyl fluoride (64% residual activity at 5 mM) [Stenotrophomonas maltophilia]; SDS (25% residual activity at 5 mM) [Stenotrophomonas maltophilia]; Zn2+ (90% residual activity at 5 mM) [Stenotrophomonas maltophilia]
KM: 1.2 mM for 4-nitrophenyl beta-D-N,N',N''-triacetylchitotrioside (at pH 5.6 and 45°C) [Stenotrophomonas maltophilia]; 3.9 mM for 4-nitrophenyl N,N'-diacetyl-beta-D-chitobioside (at pH 5.6 and 45°C) [Stenotrophomonas maltophilia]
Subunits: x * 50000, SDS-PAGE [Stenotrophomonas maltophilia]
pH optimum: 5.6 [Stenotrophomonas maltophilia]
pH range: 4.4-7.8 (more than 60% activity between pH 4.4 and 7.8) [Stenotrophomonas maltophilia]
Temperature optimum: 45 °C [Stenotrophomonas maltophilia]
Temperature range: 30-55 °C (more than 60% activity between 30 and 55°C) [Stenotrophomonas maltophilia]
Thermal stability: 45 °C (the enzyme demonstrates thermal stability with 80% activity remaining at 45°C within 2 h) [Stenotrophomonas maltophilia]
Purification: DEAE column chromatography and Superdex 200 gel filtration [Stenotrophomonas maltophilia]
Names used: endochitinase [Stenotrophomonas maltophilia]

Chen, W.; Qu, M.; Zhou, Y.; Yang, Q. Structural analysis of group II chitinase (ChtII) catalysis completes the puzzle of chitin hydrolysis in insects (2018), J. Biol. Chem., 293, 2652-2660 .
Organisms: Ostrinia furnacalis
Protein: A0A221ZS22
Substrates and products: 4-methylumbelliferyl beta-D-N,N'-diacetylchitobioside + H2O -> 4-methylumbelliferol + beta-D-N,N'-diacetylchitobioside; alpha-chitin + H2O -> ?; beta-chitin + H2O -> ?; colloidal chitin + H2O -> ?
KM: 0.00223 mM for 4-methylumbelliferyl beta-D-N,N'-diacetylchitobioside (domain ChtI, at pH 6.0 and 30°C); 0.01193 mM for 4-methylumbelliferyl beta-D-N,N'-diacetylchitobioside (domain ChtII-C2, at pH 6.0 and 30°C); 0.01527 mM for 4-methylumbelliferyl beta-D-N,N'-diacetylchitobioside (domain ChtII-C1C2, at pH 6.0 and 30°C); 0.01552 mM for 4-methylumbelliferyl beta-D-N,N'-diacetylchitobioside (domain ChtII-C1, at pH 6.0 and 30°C)
kcat: 0.2 s-1 for 4-methylumbelliferyl beta-D-N,N'-diacetylchitobioside (domain ChtII-C2, at pH 6.0 and 30°C); 0.55 s-1 for 4-methylumbelliferyl beta-D-N,N'-diacetylchitobioside (domain ChtII-C1, at pH 6.0 and 30°C); 0.78 s-1 for 4-methylumbelliferyl beta-D-N,N'-diacetylchitobioside (domain ChtII-C1C2, at pH 6.0 and 30°C); 1.78 s-1 for 4-methylumbelliferyl beta-D-N,N'-diacetylchitobioside (domain ChtI, at pH 6.0 and 30°C)
kcat/KM: 17 mM-1 s-1 for 4-methylumbelliferyl beta-D-N,N'-diacetylchitobioside (domain ChtII-C2, at pH 6.0 and 30°C); 35.5 mM-1 s-1 for 4-methylumbelliferyl beta-D-N,N'-diacetylchitobioside (domain ChtII-C1, at pH 6.0 and 30°C); 51 mM-1 s-1 for 4-methylumbelliferyl beta-D-N,N'-diacetylchitobioside (domain ChtII-C1C2, at pH 6.0 and 30°C); 800 mM-1 s-1 for 4-methylumbelliferyl beta-D-N,N'-diacetylchitobioside (domain ChtI, at pH 6.0 and 30°C)
Crystal structure: catalytically active domains ChtII-C1 and ChtII-C2, both in unliganded form and complexed with chitooligosaccharide substrates, hanging drop vapor diffusion method, using 0.2 M sodium chloride, 0.1 M Tris, pH 8.5, and 25% (w/v) PEG3350 for ChtII-C1 and 0.2 M ammonium acetate, 0.1 M Bis-Tris, pH 6.5, and 45% (w/v) 2-methyl-2,4-pentadiol for ChtII-C2
Cloning: expressed in Pichia pastoris strain GS115
Purification: ammonium sulfate precipitation and HisTrap column chromatography
Names used: ChtII; group II chitinase

Dravid, P.; Kaushal, D.C.; Saxena, J.K.; Kaushal, N.A. Isolation and characterization of endochitinase and exochitinase of Setaria cervi (2015), Parasitol. Int., 64, 579-586 .
Organisms: Setaria cervi
Substrates and products: 4-methylumbelliferyl beta-D-N,N',N''-triacetylchitotrioside + H2O -> 4-methylumbelliferol + beta-D-N,N',N''-triacetylchitotriose; chitin azure + H2O -> ?
Inhibitors (-): closantel (competitive inhibition)
Ki: 0.0043 mM for closantel (at pH 6.0 and 37°C)
KM: 0.027 mM for 4-methylumbelliferyl beta-D-N,N',N''-triacetylchitotrioside (at pH 6.0 and 37°C)
Source tissue: adult; embryo; larva
Subunits: x * 65000-70000, the enzyme appears as doublet of protein bands on SDS-PAGE at 65000-70000 Da
pH optimum: 5-6
Purification: chitin affinity matrix column chromatography and DEAE-Sephacel column chromatography
Names used: endochitinase

Feng, Y.; Kitaoku, Y.; Tanaka, J.; Taira, T.; Ohnuma, T.; Aachmann, F.L.; Fukamizo, T. Mode of action and specificity of a chitinase from unicellular microalgae, Euglena gracilis (2018), Plant Mol. Biol., 97, 553-564 .
Organisms: Euglena gracilis
Substrates and products: beta-D-N,N',N'',N''',N'''',N'''''-hexacetylchitohexaose + H2O -> beta-D-N,N',N''-triacetylchitotriose + beta-D-N,N'-diacetylchitobiose + beta-D-N,N',N'',N'''-tetraacetylchitotetraose; beta-D-N,N',N'',N''',N''''-pentaacetylchitopentaose + H2O -> beta-D-N,N',N''-triacetylchitotriose + beta-D-N,N'-diacetylchitobiose; beta-D-N,N',N'',N'''-tetraacetylchitotetraose + H2O -> beta-D-N,N'-diacetylchitobiose + beta-D-N,N',N''-triacetylchitotriose + N-acetyl-beta-D-glucosamine; chitosan + H2O -> ?; the enzyme acts toward chitin polysaccharide chain through a cooperative action of the two endo-splitting catalytic domains, recognizing two contiguous A-units at subsites -2 and -1
Cloning: catalytic domain Cat2 is expressed in Escherichia coli Rosetta-gami (DE3) cells
Purification: HiTrap Q column chromatography and Sephacryl S-100 gel filtration

Cheng, X.X.; Zhao, L.H.; Klosterman, S.J.; Feng, H.J.; Feng, Z.L.; Wei, F.; Shi, Y.Q.; Li, Z.F.; Zhu, H.Q. The endochitinase VDECH from Verticillium dahliae inhibits spore germination and activates plant defense responses (2017), Plant Sci., 259, 12-23 .
Organisms: Verticillium dahliae, Verticillium dahliae Vd080
Protein: A0A286LWZ1 [Verticillium dahliae, Verticillium dahliae Vd080]
Natural substrates and products: chitin + H2O -> ? [Verticillium dahliae, Verticillium dahliae Vd080]
Substrates and products: chitohexaose + H2O -> chitobiose + chitotetraose + chitotriose [Verticillium dahliae, Verticillium dahliae Vd080]
Function: physiological function (the enzyme inhibits spore germination and activates plant defense responses) [Verticillium dahliae]
Subunits: x * 114000, His-tagged enzyme, SDS-PAGE [Verticillium dahliae]; x * 62200, His-tagged enzyme, calculated from amino acid sequence [Verticillium dahliae]
Temperature optimum: 50 °C [Verticillium dahliae]
Thermal stability: 100 °C (enzyme activity is retained after 15 min at 100°C) [Verticillium dahliae]
Cloning: expressed in Escherichia coli BL21 cells [Verticillium dahliae]
Purification: His-tagged purification Miniprep kit [Verticillium dahliae]
Names used: ECH [Verticillium dahliae]; endochitinase [Verticillium dahliae]

Jopcik, M.; Moravcikova, J.; Matusikova, I.; Bauer, M.; Rajninec, M.; Libantova, J. Structural and functional characterisation of a class I endochitinase of the carnivorous sundew (Drosera rotundifolia L.) (2017), Planta, 245, 313-327 .
Organisms: Drosera rotundifolia
Protein: A0A140GE99 (carnivorous sundew, cultivar Vikilan Jaervi)
Substrates and products: no activity with 4-methylumbelliferyl beta-D-N,N',N''-triacetylchitotrioside, 4-methylumbelliferyl beta-D-N,N'-diacetylchitobioside, and glycol chitin; N-fluorescein-labeled chitin + H2O -> ?
Expression: up-regulated (enzyme expression is up-regulated by chitin by 7fold followed by sand (2.5fold) and gelatine (2fold), compared with expression in the non-treated (control) leaves)
Localisation: apoplast
Source tissue: leaf (high expression); root; stem; trapping leaf (highest expression in tentacles)
Subunits: x * 32000, SDS-PAGE; x * 31900, calculated from amino acid sequence; x * 50000, recombinant enzyme fused to thioredoxin, SDS-PAGE
pI: 7.5 (calculated from amino acid sequence)
Cloning: expressed in Escherichia coli BL21-CodonPlus (DE3) RIL cells
Purification: Ni-NTA agarose column chromatography, and Superdex 200 gel filtration
Names used: Chit; endochitinase